Candidate Homo sapiens genes, from OCR of the figure and alias matching: MYD88, TIRAP, TLR2, TLR1, TLR6, IRAK1, IRAK4, TLR9, TLR7, TRAF6, TLR4

Caption: MyD-88 dependent TLR signaling pathway: MyD-88 (*) associates with the cytoplasmic domain of TLR, recruiting IRAK1 and IRAK4 to activate TRAF6. TRAF6 then activates the IKK complex (IKKα, IKKβ and IKKγ), which phosphorylates IκB resulting in nuclear translocation of NF-κB (p50 and p65), which induces expression of inflammatory cytokines.
Paper: Genetic Factors and Pathogenesis of Waldenström’s Macroglobulinemia. Jorge Monge Urrea, et al. Curr Oncol Rep. ;15(5):10.1007/s11912-013-0331-7. PMC3807757, F1
Pathway figure: MyD-88 dependent TLR signaling pathway: MyD-88 (*) associates with the cytoplasmic domain of TLR, recruiting IRAK1 and IRAK4 to activate TRAF6
